Organism: Nocardioides sp. (strain ATCC BAA-499 / JS614)

Sub-pathway: L-leucine from 3-methyl-2-oxobutanoate
Step 2 of 4: 3-isopropylmalate dehydratase large subunit, gene leuC (Noca_3298), UniProt A1SLW5, EC 4.2.1.33
  (2R,3S)-3-isopropylmalate = (2S)-2-isopropylmalate [RHEA:32287]
  Cofactors: [4Fe-4S] cluster
  Evidence for the pathway: by sequence model
Step 2 of 4: 3-isopropylmalate dehydratase small subunit, gene leuD (Noca_3297), UniProt A1SLW4, EC 4.2.1.33
  (2R,3S)-3-isopropylmalate = (2S)-2-isopropylmalate [RHEA:32287]
  Function: Catalyzes the isomerization between 2-isopropylmalate and 3-isopropylmalate, via the formation of 2-isopropylmaleate.
  Evidence for the pathway: by sequence model

Pathway: L-leucine biosynthesis (amino-acid biosynthesis) in Nocardioides sp. (strain ATCC BAA-499 / JS614).
